downregulated of mta-3 in er-negative breast tumors

Organism: Homo sapiens
Source: BioCarta (as imported by the Pathway Interaction Database) mta3pathway

Steps (the source gives no order; links and order are inferred where one step's product is used by another):

Step 1: Complex assembly
Reaction: ER alpha (ESR1) + Estrogen => Estrogen/ER alpha
Where:
  Estrogen/ER alpha = complex of Estrogen, ER alpha (ESR1)
Leads to: step 2

Step 2: Complex assembly
Reaction: 2 Estrogen/ER alpha => Estrogen/Estrogen/ER alpha/ER alpha
Where:
  Estrogen/Estrogen/ER alpha/ER alpha = complex of 2 Estrogen, 2 ER alpha (ESR1)
Leads to: step 3

Step 3
Reaction: Estrogen/Estrogen/ER alpha/ER alpha + coa-sh => Estrogen/Estrogen/ER alpha/ER alpha/CoA [cytoplasm]
Where:
  Estrogen/Estrogen/ER alpha/ER alpha/CoA = complex of 2 Estrogen, 2 ER alpha (ESR1), coa-sh
Leads to: step 4

Step 4: Transport
Reaction: Estrogen/Estrogen/ER alpha/ER alpha/CoA [cytoplasm] => Estrogen/Estrogen/ER alpha/ER alpha/CoA [nucleus]
Leads to: step 5

Step 5
Reaction: Estrogen/Estrogen/ER alpha/ER alpha/CoA => coa-sh + Estrogen/Estrogen/ER alpha/ER alpha
Compartment: nucleus
Leads to: step 12, step 13, step 14, step 15, step 16, step 17, step 18, step 19, step 6

Step 6: Gene expression
Product: MTA3
Compartment: cytoplasm
Positive regulators: Estrogen/Estrogen/ER alpha/ER alpha [nucleus]
Leads to: step 7

Step 7: Transport
Reaction: MTA3 [cytoplasm] => MTA3 [nucleus]
Leads to: step 8

Step 8: Complex assembly
Reaction: MBD3 + HDAC (HDAC1) + MTA3 => MTA3/MBD3/HDAC
Compartment: nucleus
Where:
  MTA3/MBD3/HDAC = complex of HDAC (HDAC1), MBD3, MTA3
Leads to: step 9

Step 9: Gene expression
Product: Snail {active}
Compartment: nucleus
Inhibited by: MTA3/MBD3/HDAC
Where:
  Snail {active} = any of snail homolog 2 (SNAI2), snail homolog 3 (SNAI3), snail homolog 1 (SNAI1)
Leads to: step 10, step 11

Step 10: Gene expression
Product: E-cadherin (CDH1)
Inhibited by: Snail {active} [nucleus]

Step 11: Gene expression
Product: aromatase
Inhibited by: Snail {active} [nucleus]

Step 12: Gene expression
Product: HSP27 (HSPB1)
Positive regulators: Estrogen/Estrogen/ER alpha/ER alpha [nucleus]

Step 13: Gene expression
Product: fructose diphosphate aldolase (ALDOA)
Positive regulators: Estrogen/Estrogen/ER alpha/ER alpha [nucleus]

Step 14: Gene expression
Product: alpha tubulin
Positive regulators: Estrogen/Estrogen/ER alpha/ER alpha [nucleus]
Where:
  alpha tubulin = any of alpha 3 tubulin (TUBA1A), alpha 1 tubuliin (TUBA4A), alpha 4 tubulin (TUBA4B), alpha 8 tubulin (TUBA8), alpha 2 tubulin (TUBA3C), alpha 6 tubulin (TUBA1C)

Step 15: Gene expression
Product: PDZK1
Positive regulators: Estrogen/Estrogen/ER alpha/ER alpha [nucleus]

Step 16: Gene expression
Product: dehydrogenase
Positive regulators: Estrogen/Estrogen/ER alpha/ER alpha [nucleus]

Step 17: Gene expression
Product: GREB1
Positive regulators: Estrogen/Estrogen/ER alpha/ER alpha [nucleus]

Step 18: Gene expression
Product: G-3PD (GAPDH)
Positive regulators: Estrogen/Estrogen/ER alpha/ER alpha [nucleus]

Step 19: Gene expression
Product: cathepsin d (CTSD)
Positive regulators: Estrogen/Estrogen/ER alpha/ER alpha [nucleus]

Participating genes (20): ALDOA, CDH1, CTSD, ESR1, GAPDH, GREB1, HDAC1, HSPB1, MBD3, MTA3, PDZK1, SNAI1, SNAI2, SNAI3, TUBA1A, TUBA1C, TUBA3C, TUBA4A, TUBA4B, TUBA8